MNXR161404: Phospholipid: diacylglycerol acyltransferase (16:1(9Z)/14:0/18:3(6Z,9Z,12Z))

Reaction: 1,2-Diacyl-sn-glycerol(16:1(9Z)/14:0) (MNXM1091519) + Phosphatidylcholine(14:0/18:3(6Z,9Z,12Z)) (MNXM1093709) = 1-14:0-2-lysophosphatidylcholine (MNXM1091648) + Triacylglycerol (16:1(9Z)/14:0/18:3(6Z,9Z,12Z)) (MNXM1094189)
Not balanced or not checked.
Compounds:
- 1,2-Diacyl-sn-glycerol(16:1(9Z)/14:0) (MNXM1091519; biggM:12dgr1619Z140)
- Phosphatidylcholine(14:0/18:3(6Z,9Z,12Z)) (MNXM1093709; biggM:pc140183n6)
- 1-14:0-2-lysophosphatidylcholine (MNXM1091648; biggM:1agpc140)
- Triacylglycerol (16:1(9Z)/14:0/18:3(6Z,9Z,12Z)) (MNXM1094189; biggM:tag1619Z140183n6)

The same reaction in each source database:
- BiGG PLDAGAT_HDE_MYRS_GLNA_PC_1_c (Phospholipid: diacylglycerol acyltransferase (16:1(9Z)/14:0/18:3(6Z,9Z,12Z))): 1-14:0-2-lysophosphatidylcholine + Triacylglycerol (16:1(9Z)/14:0/18:3(6Z,9Z,12Z)) = 1,2-Diacyl-sn-glycerol(16:1(9Z)/14:0) + Phosphatidylcholine(14:0/18:3(6Z,9Z,12Z))
